MNXR97396: Dehydroepiandrosterone sulfate transport via bicarbonate countertransport

Reaction: hydrogencarbonate (MNXM1094693) [side 1] + dehydroepiandrosterone 3-sulfate (MNXM736990) [side 2] = hydrogencarbonate (MNXM1094693) [side 2] + dehydroepiandrosterone 3-sulfate (MNXM736990) [side 1]
Mass and charge balanced. Transport between compartments.
Compounds:
- hydrogencarbonate (MNXM1094693; chebi:17544), CHO3, charge -1, SMILES [H]OC(=O)[O-]
- dehydroepiandrosterone 3-sulfate (MNXM736990; chebi:57905), C19H27O5S, charge -1, SMILES C[C@]12CC[C@H](OS(=O)(=O)[O-])CC1=CC[C@@H]1[C@@H]2CC[C@]2(C)C(=O)CC[C@@H]12

The same reaction in each source database:
- BiGG DHEASt (Dehydroepiandrosterone sulfate transport via bicarbonate countertransport): Bicarbonate [extracellular] + Dehydroepiandrosterone sulfate [cytosol] = Bicarbonate [cytosol] + Dehydroepiandrosterone sulfate [extracellular]
- VMH DHEASt: Bicarbonate [cytosol] + 3beta-hydroxyandrost-5-en-17-one 3-sulfate(1-) [extracellular] => Bicarbonate [extracellular] + 3beta-hydroxyandrost-5-en-17-one 3-sulfate(1-) [cytosol]
